microRNA: mmu-miR-1933-3p
Species: Mus musculus
Database: miRTarBase
Content: experimentally tested microRNA to target interactions; genes are those of the organism named

Weak evidence from HITS-CLIP, PMID 19536157 (2):
- 2900026A02Rik (RIKEN cDNA 2900026A02 gene)
- Klhl21 (kelch-like 21)

Weak evidence from HITS-CLIP, PMID 21258322 (31):
- Acmsd (amino carboxymuconate semialdehyde decarboxylase)
- Apold1 (apolipoprotein L domain containing 1)
- C3ar1 (complement component 3a receptor 1)
- Clca3a2 (chloride channel accessory 3A2)
- Cnr2 (cannabinoid receptor 2)
- Cxcr2 (C-X-C motif chemokine receptor 2)
- Dcaf10 (DDB1 and CUL4 associated factor 10)
- Ddx27 (DEAD box helicase 27)
- Ednra (endothelin receptor type A)
- Foxn3 (forkhead box N3)
- Foxr1 (forkhead box R1)
- Gdpgp1 (GDP-D-glucose phosphorylase 1)
- Gpr157 (G protein-coupled receptor 157)
- Hes2 (hes family bHLH transcription factor 2)
- Mfsd2b (MFSD2 lysolipid transporter B, sphingolipid)
- Mmp25 (matrix metallopeptidase 25)
- Moap1 (modulator of apoptosis 1)
- Mrpl51 (mitochondrial ribosomal protein L51)
- Mtfmt (mitochondrial methionyl-tRNA formyltransferase)
- Myo1c (myosin IC)
- Nr5a2 (nuclear receptor subfamily 5, group A, member 2)
- Pafah1b2 (platelet-activating factor acetylhydrolase, isoform 1b, subunit 2)
- Pcdhb5 (protocadherin beta 5)
- Scml4 (Scm polycomb group protein like 4)
- Sfxn3 (sideroflexin 3)
- Slc22a15 (solute carrier family 22 (organic anion/cation transporter), member 15)
- Stxbp5l (syntaxin binding protein 5-like)
- Syt15 (synaptotagmin XV)
- Trappc13 (trafficking protein particle complex 13)
- Zc3h12a (zinc finger CCCH type containing 12A)
- Zfp607a (zinc finger protein 607A)

Weak evidence from HITS-CLIP, PMID 23597149 (3):
- Prc1 (protein regulator of cytokinesis 1)
- Stxbp2 (syntaxin binding protein 2)
- Cep170b (centrosomal protein 170B)

Weak evidence from HITS-CLIP, PMID 25083871 (6):
Arhgap19, Magt1, Mbp, Milr1, Pdxk, Unc5d
